MNXR167324: reaction in the MetaNetX namespace

Reaction: (9Z)-octadecenoyl-CoA + 1-octadecanoyl-sn-glycero-3-phosphoethanolamine = 1-octadecanoyl-2-(9Z-octadecenoyl)-sn-glycero-3-phosphoethanolamine + CoA
Mass and charge balanced.
Compounds:
- (9Z)-octadecenoyl-CoA (MNXM1364155; chebi:57387), C39H64N7O17P3S, charge -4, SMILES CCCCCCCC/C=C\CCCCCCCC(=O)SCCNC(=O)CCNC(=O)[C@H](O)C(C)(C)COP(=O)([O-])OP(=O)([O-])OC[C@H]1O[C@@H](N2C=NC3=C2N=CN=C3N)[C@H](O)[C@@H]1OP(=O)([O-])[O-]
- 1-octadecanoyl-sn-glycero-3-phosphoethanolamine (MNXM722840; chebi:75036), C23H48NO7P, charge 0, SMILES CCCCCCCCCCCCCCCCCC(=O)OC[C@@H](O)COP(=O)([O-])OCC[NH3+]
- 1-octadecanoyl-2-(9Z-octadecenoyl)-sn-glycero-3-phosphoethanolamine (MNXM32527; chebi:75038), C41H80NO8P, charge 0, SMILES CCCCCCCC/C=C\CCCCCCCC(=O)O[C@H](COC(=O)CCCCCCCCCCCCCCCCC)COP(=O)([O-])OCC[NH3+]
- CoA (MNXM727276; chebi:57287), C21H32N7O16P3S, charge -4, SMILES CC(C)(COP(=O)([O-])OP(=O)([O-])OC[C@H]1O[C@@H](N2C=NC3=C2N=CN=C3N)[C@H](O)[C@@H]1OP(=O)([O-])[O-])[C@@H](O)C(=O)NCCC(=O)NCCS

The same reaction in each source database:
- Rhea 37523: 1-octadecanoyl-sn-glycero-3-phosphoethanolamine + (9Z)-octadecenoyl-CoA = 1-octadecanoyl-2-(9Z-octadecenoyl)-sn-glycero-3-phosphoethanolamine + CoA
